aromatic-amino-acid:2-oxoglutarate aminotransferase
KEGG reaction R03120

Equation:
Aromatic amino acid + 2-Oxoglutarate <=> Aromatic oxo acid + L-Glutamate

Compounds:
- L-Glutamate (C00025, C5H9NO4)
- 2-Oxoglutarate (C00026, C5H6O5)
- Aromatic oxo acid (C00972, C3H3O3R)
- Aromatic amino acid (C01021, C3H6NO2R)

Substrate-product pairs:
- L-Glutamate / 2-Oxoglutarate (RC00006)
- Aromatic oxo acid / Aromatic amino acid (RC00006)

Enzymes:
- aromatic-amino-acid transaminase (EC 2.6.1.57)

Cross-references:
- RHEA: 17536
